Target: CDAN1
Organism: Homo sapiens
Identifier: Q8IWY9
Protein name: Codanin-1

Regulation collected from pathway and interaction resources:
PDPK1 (3-phosphoinositide-dependent protein kinase 1) acts on CDAN1 [HPRD, PhosphoPoint, SPIKE; PMID 16169070]
E2F1 (Transcription factor E2F1) induces transcription of CDAN1 [ExTRI, NTNU.Curated, TFactS, TRRUST, DoRothEA confidence A; PMID 19336738]
Binding partners, no direction known: ASF1B [HINT, IntAct, SPIKE; PMID 17353931, 22407294, 33961781, 17145710]; GADD45G [DIP, Lit-BM-17; PMID 11022036]; PCNA [DIP, Lit-BM-17; PMID 10930425, 11682605, 8861913, 9305916]

Intercellular roles and location: intracellular, transmembrane